Prostaglandins F
Rattus norvegicus, Comparative Toxicogenomics Database, MeSH D011460

Effects on cell and tissue processes:
- Prostaglandins F inhibits the reaction [Glucagon results in increased glycogen catabolic process], in Hepatocytes (PMID 2158311)
